Regulatory protein ada (ada, b2213, UniProt P06134); also called Regulatory protein of adaptative response, Methylated-DNA--protein-cysteine methyltransferase, O-6-methylguanine-DNA alkyltransferase

Organism: Escherichia coli K-12 MG1655
EC: 2.1.1.n11, 2.1.1.63
Location: Cytoplasmic
General function: Nucleotide transport and metabolism
Specific function: The methylated ADA protein acts as a positive regulator of its own synthesis, as well as that of other proteins. The transcription-activating function of the ADA protein resides in its N-terminus. It activates the transcription of alkA, alkB and aidB

Reactions:
DNA containing 6-O-methylguanine + Protein L-cysteine <=> DNA + Protein S-methyl-L-cysteine
DNA (containing Sp-methylphosphotriester) + protein L-cysteine => DNA (without Sp-methylphosphotriester) + protein S-methyl-L-cysteine

Gene Ontology:
Component: cell part; intracellular
Function: binding; catalytic activity; cation binding; DNA binding; ion binding; metal ion binding; methylated-DNA-[protein]-cysteine S-methyltransferase activity; methyltransferase activity; nucleic acid binding; S-methyltransferase activity; sequence-specific DNA binding; sequence-specific DNA binding transcription factor activity; transferase activity; transferase activity, transferring one-carbon groups; transition metal ion binding; zinc ion binding
Process: biological regulation; cellular macromolecule metabolic process; DNA metabolic process; DNA repair; macromolecule metabolic process; metabolic process; regulation of biological process; regulation of gene expression; regulation of macromolecule metabolic process; regulation of metabolic process; regulation of transcription; regulation of transcription, DNA-dependent

References:
PMID 9278503, PMID 3887409, PMID 16738553, PMID 16209950, PMID 9097040, PMID 3536913, PMID 2982792, PMID 8202360, PMID 11284682, PMID 8156986, PMID 8395079, PMID 1581309, PMID 2987251, PMID 3529081, PMID 8500619, PMID 16452614, PMID 3009022